Organism: Mus musculus
Source: miRTarBase
Content: experimentally tested microRNA to target interactions; genes are those of the organism named

Weak evidence from HITS-CLIP, PMID 19536157 (3):
Nras, Tas1r3, Tdrd1

Weak evidence from HITS-CLIP, PMID 21258322 (18):
Bpifc, Bsn, Dzank1, Fbxl14, Gas2l3, Gmeb1, Kcnk6, Lhfpl4, Nacc2, Nanog, Pnpla3, Prr23a3, Sass6, Slc16a10, Sumf2, Ubac1, Zfp113, Zfp963

Weak evidence from HITS-CLIP, PMID 23142080 (10):
- Map3k1 (mitogen-activated protein kinase kinase kinase 1)
- Cd28 (CD28 antigen)
- Prok2 (prokineticin 2)
- Rbm47 (RNA binding motif protein 47)
- Tbc1d22b (TBC1 domain family, member 22B)
- Fhdc1 (FH2 domain containing 1)
- Acvr2a (activin receptor IIA)
- Csnk1g3 (casein kinase 1, gamma 3)
- Atp2b1 (ATPase, Ca++ transporting, plasma membrane 1)
- Maml3 (mastermind like transcriptional coactivator 3)

Weak evidence from HITS-CLIP, PMID 23597149 (9):
Acot11, Chek1, E2f1, Fam169b, Psd3, Slc25a46, Ss18l1, Stxbp6, Tbc1d13

Weak evidence from HITS-CLIP, PMID 25083871 (105):
1110059G10Rik, A630001G21Rik, Actr10, Ado, AI429214, Akap7, Akirin2, Arl15, Atp7a, B3galnt1, B3gnt2, Ca5b, Casp8, Ccdc138, Ccdc169, Ccna2, Ccpg1, Cdk19, Cep97, Chic1, Cpd, Crp, Csrnp3, Cwf19l2, Cysltr1,
Dpy19l3, Dstyk, Ephb3, Etfbkmt, Fbxo45, Gabpb2, Gabra2, Gfod1, Grhl3, Haus2, Htt, Iars2, Il15ra, Iws1, Klf8, Lair1, Lcn5, Loxl3, Lrrc75b, Mtf1, Nrxn3, Nutm2, Nxpe3, Oip5, Pdxk,
Pgm2l1, Pik3ca, Pitpnb, Piwil2, Plag1, Plxna1, Pofut1, Prkci, Prl5a1, Prpf18, Ptdss1, Ptpn3, Rasa2, Rbbp9, Rbm41, Rgl1, Rps3, Rufy2, Satb2, Sec23ip, Sfxn4, Slc16a9, Slc35d2, Slc41a3, Slc9d1,
Snx27, Srgap3, Strbp, T2, Tcf21, Tfam, Tigd5, Tlr4, Tmem161b, Tmem200a, Tnrc6b, Tpte, Trhr, Ttll7, Uqcc4, Uty, Wdr5, Wfdc12, Ybey, Zbtb39, Zfp354a, Zfp446, Zfp462, Zfp608, Zfp760,
Zfp874b, Zfp941, Zfp955b, Zscan4c, Zscan4d

microRNA: mmu-miR-466c-3p
